Reaction class: C5x-C6a:C5x+*-*+O6a:C8y+O5x-C8y+O6a; C5x-C6a:C5x+*-*+O6a:C8y+O5x-C8y+O6a
KEGG reaction class RC03019 (atom-type changes at the reaction centre, the different atoms and the matched atoms)

Substrate-product pairs
- Pyrene-4,5-dione / Phenanthrene-4,5-dicarboxylate

Reactions
- Pyrene-4,5-dione <=> Phenanthrene-4,5-dicarboxylate (R09218)

Pathways
- Polycyclic aromatic hydrocarbon degradation (rn00624)
- Microbial metabolism in diverse environments (rn01120)
